NHERF1 (Homo sapiens): relations recorded in PhosphoSitePlus

NHERF1 has its phosphorylation controlled by AKT1 [PMID 25492869, 26862730]; CDK1 [PMID 17081983, 17895247, 17924679, 18088087, 18212344, 18220336 and 51 more]; GRK6 [PMID 15302935, 17895247, 18088087, 18452278, 18669648, 19413330 and 19 more]; PRKCA [PMID 12881487, 17613530, 17895247, 20071362, 20571032, 21406692 and 9 more]; RPS6KA1 [PMID 25492869, 26862730].